Pentachlorophenol
Aquarana catesbeiana, Comparative Toxicogenomics Database, MeSH D010416

Interactions in context:
- Pentachlorophenol inhibits the reaction [Triiodothyronine metabolite binds to TTR protein] (PMID 12581883)
